DEGS1 (degenerative spermatocyte homolog 1, lipid desaturase (Drosophila))
Signalling relations curated in SPIKE. Organism: Homo sapiens.

Interacts with: SF3B3 (Y2H) [PMID 17145710, 17353931]; NUDT21 (Y2H) [PMID 17145710, 17353931]; INTS6 (IP) [PMID 17353931]; RADIL (IP) [PMID 17353931]; SURF4 (Y2H) [PMID 17145710, 17353931]; SLC16A1 (Y2H) [PMID 17145710, 17353931]; PCMT1 (Y2H) [PMID 17145710]; EIPR1 (Y2H) [PMID 17145710, 17353931]; MOB1A (Y2H) [PMID 17145710, 17353931]; SHMT2 (Y2H) [PMID 17145710]; MCTS1 (IP) [PMID 17353931]; FOXP4 (Y2H) [PMID 17145710]; PYGM (Y2H) [PMID 17145710, 17353931]; EIF3E (Y2H) [PMID 17145710]